Protoporphyrin-IX biosynthesis in Pongo abelii (Sumatran orangutan) (Pongo pygmaeus abelii)

Class: Porphyrin-containing compound metabolism

Sub-pathway: 5-aminolevulinate from glycine
Step 1 of 1: 5-aminolevulinate synthase, non-specific, mitochondrial, gene ALAS1, UniProt Q5R9R9, EC 2.3.1.37
  succinyl-CoA + glycine + H(+) => 5-aminolevulinate + CO2 + CoA [RHEA:12921]
  Cofactors: pyridoxal 5'-phosphate
  Location: Mitochondrion inner membrane; Peripheral membrane protein
Step 1 of 1: 5-aminolevulinate synthase, erythroid-specific, mitochondrial, gene ALAS2, UniProt Q5R557, EC 2.3.1.37
  succinyl-CoA + glycine + H(+) => 5-aminolevulinate + CO2 + CoA [RHEA:12921]
  Cofactors: pyridoxal 5'-phosphate
  Location: Mitochondrion inner membrane; Peripheral membrane protein
  Function: Catalyzes the pyridoxal 5'-phosphate (PLP)-dependent condensation of succinyl-CoA and glycine to form aminolevulinic acid (ALA), with CoA and CO2 as by-products (By similarity). Contributes significantly to heme formation during erythropoiesis (By similarity).
  Evidence for the pathway: by similarity

Sub-pathway: coproporphyrinogen-III from 5-aminolevulinate
Step 1 of 4: Delta-aminolevulinic acid dehydratase, gene ALAD, UniProt Q5R971, EC 4.2.1.24
  2 5-aminolevulinate = porphobilinogen + 2 H2O + H(+) [RHEA:24064]
  Cofactors: Zn(2+)
  Regulation: Can alternate between a fully active homooctamer and a low-activity homohexamer. A bound magnesium ion may promote the assembly of the fully active homooctamer. The magnesium-binding site is absent in the low-activity homohexamer. Inhibited by compounds that favor the hexameric state. Inhibited by divalent lead ions. The lead ions partially displace the zinc cofactor.
  Location: Cytoplasm, cytosol
  Function: Catalyzes an early step in the biosynthesis of tetrapyrroles. Binds two molecules of 5-aminolevulinate per subunit, each at a distinct site, and catalyzes their condensation to form porphobilinogen.
  Evidence for the pathway: by similarity
Step 4 of 4: Uroporphyrinogen decarboxylase, gene UROD, UniProt Q5RDK5, EC 4.1.1.37
  uroporphyrinogen III + 4 H(+) => coproporphyrinogen III + 4 CO2 [RHEA:19865]
  uroporphyrinogen I + 4 H(+) => coproporphyrinogen I + 4 CO2 [RHEA:31239]
  Location: Cytoplasm, cytosol
  Function: Catalyzes the sequential decarboxylation of the four acetate side chains of uroporphyrinogen to form coproporphyrinogen and participates in the fifth step in the heme biosynthetic pathway. Isomer I or isomer III of uroporphyrinogen may serve as substrate, but only coproporphyrinogen III can ultimately be converted to heme. In vitro also decarboxylates pentacarboxylate porphyrinogen I.
  Evidence for the pathway: by similarity
